Possible Homo sapiens genes, matched automatically to the figure's text: PTK2, PIK3CA, PIK3CB, PIK3CD, PIK3CG, PIK3R3, PIK3R4, PIK3R5, PIK3R6, PIK3R1, PIK3R2, ITGB4, SPC25, MMP1, MMP2, MMP3, MMP7, MMP8, MMP9, MMP10, MMP11, MMP12, MMP13, MMP14, MMP15, MMP16, MMP17, MMP19, MMP20, MMP21, MMP23B, MMP24, MMP25, MMP26, MMP27, MMP28

Caption: Model of the signaling pathway involved in the promotion of HCC metastasis by SPC25. In the nucleus, SPC25 facilitates ITGB4 transcription. Subsequently in the cytoplasm, ITGB4 binds to laminin on the cell membrane and activates the FAK/PI3K/AKT signaling pathway, thereby promoting HCC metastasis. SPC25, spindle pole body component 25 homolog; HCC, hepatocellular carcinoma; ITGB4, integrin subunit β4; FAK, focal adhesion kinase; PI3K, phosphoinositide 3-kinase.
Paper: SPC25 promotes hepatocellular carcinoma metastasis via activating the FAK/PI3K/AKT signaling pathway through ITGB4. Wen-Kai Shi, et al. Oncol Rep. 2022 May;47(5):91. PMC8968763, F8
Pathway figure: SPC25 promotes hepatocellular carcinoma metastasis via activating the FAK/PI3K/AKT signaling pathway through ITGB4
